Curated chemical-gene interactions, Comparative Toxicogenomics Database
Organism: Homo sapiens

The compound results in decreased expression of mRNA:
- ACE2 (PMID 32808185)

The compound results in decreased activity of protein:
- MGAM (PMID 20349118)

Interactions in context:
- PPARGC1A protein polymorphism affects the susceptibility to the compound (PMID 15592662)

Effects on cell and tissue processes:
- the compound results in decreased regulation of blood pressure, in Cardiovascular System (PMID 12877088)

Compound: Acarbose (MeSH D020909)
